Toluene 2,4-Diisocyanate
Homo sapiens, Comparative Toxicogenomics Database, MeSH D014051

Toluene 2,4-Diisocyanate results in increased secretion of protein:
- IL1A, IL1B, IL6 (PMID 1699434)
- IL4 (PMID 20371970)
- TSLP (PMID 31577921)

Toluene 2,4-Diisocyanate results in increased expression of protein:
- NOS2, NOS3 (PMID 12974195)
- AGER (PMID 33075463)
- ICAM1 (PMID 11698162)

Toluene 2,4-Diisocyanate analog results in increased phosphorylation of protein:
- CAV1, SRC (PMID 30261222)

Toluene 2,4-Diisocyanate results in increased expression of mRNA:
- IL4, TNF (PMID 20371970)

Toluene 2,4-Diisocyanate results in increased phosphorylation of protein:
- MAPK8, MAPK9 (PMID 33075463)

Toluene 2,4-Diisocyanate binds to protein:
- ALB (PMID 15478392)

Toluene 2,4-Diisocyanate analog affects the localization of protein:
- CTNNB1 (PMID 30261222)

Toluene 2,4-Diisocyanate results in decreased expression of protein:
- MMP9 (PMID 12534559)

Toluene 2,4-Diisocyanate results in increased expression of mRNA alternative form:
- VEGFA (PMID 18250044)

Interactions in context:
- AGER protein affects the reaction [Toluene 2,4-Diisocyanate analog affects the localization of CTNNB1 protein] (PMID 30261222)
- FPS-ZM1 inhibits the reaction [Toluene 2,4-Diisocyanate results in increased expression of AGER protein] (PMID 33075463)
- pyrazolanthrone inhibits the reaction [Toluene 2,4-Diisocyanate results in increased expression of AGER protein] (PMID 33075463)
- Dexamethasone inhibits the reaction [[Toluene 2,4-Diisocyanate binds to ALB protein] which results in increased expression of CCL5 protein] (PMID 16908450)
- Dexamethasone inhibits the reaction [[Toluene 2,4-Diisocyanate binds to ALB protein] which results in increased expression of CSF2 protein] (PMID 16908450)
- Dexamethasone inhibits the reaction [[Toluene 2,4-Diisocyanate binds to ALB protein] which results in increased expression of CXCL8 protein] (PMID 14676436, 16908450)
- EGFR protein affects the reaction [[Toluene 2,4-Diisocyanate binds to ALB protein] which results in increased expression of CCL5 protein] (PMID 16908450)
- EGFR protein affects the reaction [[Toluene 2,4-Diisocyanate binds to ALB protein] which results in increased expression of CSF2 protein] (PMID 16908450)
- EGFR protein affects the reaction [[Toluene 2,4-Diisocyanate binds to ALB protein] which results in increased expression of CXCL8 protein] (PMID 16908450)
- IL1B protein affects the reaction [[Toluene 2,4-Diisocyanate binds to ALB protein] which results in increased expression of CXCL8 protein] (PMID 14676436)
- RTKI cpd inhibits the reaction [[Toluene 2,4-Diisocyanate binds to ALB protein] which results in increased expression of CSF2 protein] (PMID 16908450)
- RTKI cpd inhibits the reaction [[Toluene 2,4-Diisocyanate binds to ALB protein] which results in increased expression of CXCL8 protein] (PMID 16908450)
- RTKI cpd inhibits the reaction [[Toluene 2,4-Diisocyanate binds to ALB protein] which results in increased phosphorylation of MAPK1 protein] (PMID 16908450)
- RTKI cpd inhibits the reaction [[Toluene 2,4-Diisocyanate binds to ALB protein] which results in increased phosphorylation of MAPK3 protein] (PMID 16908450)
- SB 203580 inhibits the reaction [[Toluene 2,4-Diisocyanate binds to ALB protein] which results in increased expression of CCL5 protein] (PMID 16908450)
- SB 203580 inhibits the reaction [[Toluene 2,4-Diisocyanate binds to ALB protein] which results in increased expression of CSF2 protein] (PMID 16908450)
- SB 203580 inhibits the reaction [[Toluene 2,4-Diisocyanate binds to ALB protein] which results in increased expression of CXCL8 protein] (PMID 16908450)
- [Toluene 2,4-Diisocyanate binds to ALB protein] which results in increased expression of CCL5 protein (PMID 16908450)
- [Toluene 2,4-Diisocyanate binds to ALB protein] which results in increased expression of CSF2 protein (PMID 16908450)
- [Toluene 2,4-Diisocyanate binds to ALB protein] which results in increased expression of CXCL8 protein (PMID 14676436, 16908450)
- [Toluene 2,4-Diisocyanate binds to ALB protein] which results in increased expression of KRT14 mRNA (PMID 15478392)
- [Toluene 2,4-Diisocyanate binds to ALB protein] which results in increased expression of KRT19 mRNA (PMID 15478392)
- [Toluene 2,4-Diisocyanate binds to ALB protein] which results in increased phosphorylation of MAPK1 protein (PMID 16908450)
- [Toluene 2,4-Diisocyanate binds to ALB protein] which results in increased phosphorylation of MAPK3 protein (PMID 16908450)
- AG 1879 inhibits the reaction [Toluene 2,4-Diisocyanate analog results in increased phosphorylation of CAV1 protein] (PMID 30261222)
- CAV1 protein mutant form inhibits the reaction [Toluene 2,4-Diisocyanate analog affects the localization of CTNNB1 protein] (PMID 30261222)
- CAV1 protein promotes the reaction [Toluene 2,4-Diisocyanate results in increased expression of and results in increased secretion of ENPP2 protein] (PMID 29940203)
- FPS-ZM1 inhibits the reaction [Toluene 2,4-Diisocyanate analog results in increased phosphorylation of CAV1 protein] (PMID 30261222)
- CCL2 protein promotes the reaction [Toluene 2,4-Diisocyanate results in increased secretion of ENPP2 protein] (PMID 26072274)
- CCL5 gene polymorphism affects the susceptibility to Toluene 2,4-Diisocyanate (PMID 18447907)
- AG 1879 inhibits the reaction [Toluene 2,4-Diisocyanate analog affects the localization of CTNNB1 protein] (PMID 30261222)
- FPS-ZM1 inhibits the reaction [Toluene 2,4-Diisocyanate analog affects the localization of CTNNB1 protein] (PMID 30261222)
- [Tetradecanoylphorbol Acetate co-treated with Toluene 2,4-Diisocyanate] results in increased expression of and results in increased secretion of CXCL8 protein (PMID 24964617)
- CYP1A1 gene polymorphism affects the susceptibility to Toluene 2,4-Diisocyanate (PMID 18447907)
- 2',3'-dialdehyde ATP inhibits the reaction [Toluene 2,4-Diisocyanate results in increased secretion of ENPP2 protein] (PMID 26072274)
- 3'-O-(4-benzoyl)benzoyladenosine 5'-triphosphate promotes the reaction [Toluene 2,4-Diisocyanate results in increased expression of ENPP2 protein] (PMID 26072274)
- Acetylcysteine inhibits the reaction [Toluene 2,4-Diisocyanate results in increased secretion of ENPP2 protein] (PMID 26072274)
- Adenosine Triphosphate promotes the reaction [Toluene 2,4-Diisocyanate results in increased expression of ENPP2 protein] (PMID 26072274)
- coomassie Brilliant Blue inhibits the reaction [Toluene 2,4-Diisocyanate results in increased secretion of ENPP2 protein] (PMID 26072274)
- KN 62 inhibits the reaction [Toluene 2,4-Diisocyanate results in increased secretion of ENPP2 protein] (PMID 26072274)
- P2RX4 protein promotes the reaction [Toluene 2,4-Diisocyanate results in increased expression of ENPP2 protein] (PMID 26072274)
- P2RX7 protein promotes the reaction [Toluene 2,4-Diisocyanate results in increased expression of and results in increased secretion of ENPP2 protein] (PMID 29940203)
- P2RX7 protein promotes the reaction [Toluene 2,4-Diisocyanate results in increased expression of ENPP2 protein] (PMID 26072274)
- Toluene 2,4-Diisocyanate results in increased expression of and results in increased secretion of ENPP2 protein (PMID 29940203)
- Toluene 2,4-Diisocyanate results in increased secretion of and results in increased expression of ENPP2 protein (PMID 26072274)
- GSTM1 protein polymorphism results in increased susceptibility to Toluene 2,4-Diisocyanate (PMID 11927838)
- GSTP1 gene polymorphism affects the metabolism of Toluene 2,4-Diisocyanate (PMID 20032816)
- GSTP1 gene polymorphism affects the susceptibility to Toluene 2,4-Diisocyanate (PMID 20032816)
- HLA-DQB1 gene polymorphism affects the susceptibility to Toluene 2,4-Diisocyanate (PMID 18447907)
- P2RX7 protein promotes the reaction [Toluene 2,4-Diisocyanate results in increased expression of and results in increased secretion of IL1B protein] (PMID 29940203)
- [Tetradecanoylphorbol Acetate co-treated with Toluene 2,4-Diisocyanate] results in increased expression of and results in increased secretion of IL1B protein (PMID 24964617)
- Toluene 2,4-Diisocyanate results in increased expression of and results in increased secretion of IL1B protein (PMID 29940203)
- 1,2-bis(2-aminophenoxy)ethane-N,N,N',N'-tetraacetic acid inhibits the reaction [Toluene 2,4-Diisocyanate results in increased secretion of IL4 protein] (PMID 20371970)
- [Tetradecanoylphorbol Acetate co-treated with Toluene 2,4-Diisocyanate] results in increased expression of and results in increased secretion of IL6 protein (PMID 24964617)
- pyrazolanthrone inhibits the reaction [Toluene 2,4-Diisocyanate results in increased phosphorylation of MAPK8 protein] (PMID 33075463)
- pyrazolanthrone inhibits the reaction [Toluene 2,4-Diisocyanate results in increased phosphorylation of MAPK9 protein] (PMID 33075463)
- NAT1 gene polymorphism affects the susceptibility to Toluene 2,4-Diisocyanate (PMID 18447907)
- NAT1 protein polymorphism results in increased susceptibility to Toluene 2,4-Diisocyanate (PMID 11927838)
- NAT2 protein polymorphism results in increased susceptibility to Toluene 2,4-Diisocyanate (PMID 11927838)
- P2RX7 gene SNP affects the susceptibility to Toluene 2,4-Diisocyanate (PMID 29940203)
- AG 1879 inhibits the reaction [Toluene 2,4-Diisocyanate analog results in increased phosphorylation of SRC protein] (PMID 30261222)
- FPS-ZM1 inhibits the reaction [Toluene 2,4-Diisocyanate analog results in increased phosphorylation of SRC protein] (PMID 30261222)
- SULT1A1 gene polymorphism affects the susceptibility to Toluene 2,4-Diisocyanate (PMID 18447907)
- Toluene 2,4-Diisocyanate results in increased expression of and results in increased activity of TIMP1 protein (PMID 12534559)
- [Tetradecanoylphorbol Acetate co-treated with Toluene 2,4-Diisocyanate] results in increased expression of and results in increased secretion of TNF protein (PMID 24964617)

Effects on cell and tissue processes:
- pyrazolanthrone inhibits the reaction [Toluene 2,4-Diisocyanate results in increased negative regulation of protein localization to cell periphery], in Bronchi, Epithelial Cells, Cell Line, Transformed (PMID 33075463)
- pyrazolanthrone inhibits the reaction [[Toluene 2,4-Diisocyanate results in increased negative regulation of protein localization to cell periphery] which affects the localization of CTNNB1 protein], in Bronchi, Epithelial Cells, Cell Line, Transformed (PMID 33075463)
- Toluene 2,4-Diisocyanate results in increased negative regulation of protein localization to cell periphery, in Bronchi, Epithelial Cells, Cell Line, Transformed (PMID 33075463)
- [Toluene 2,4-Diisocyanate results in increased negative regulation of protein localization to cell periphery] which affects the localization of CTNNB1 protein, in Bronchi, Epithelial Cells, Cell Line, Transformed (PMID 33075463)
- bisphenol A promotes the reaction [Toluene 2,4-Diisocyanate results in increased positive regulation of cytokine production involved in inflammatory response], in Bronchi, Epithelial Cells, Cell Line (PMID 29846729)
- Toluene 2,4-Diisocyanate results in increased positive regulation of immunoglobulin production, in Sputum (PMID 31577921)
- Toluene 2,4-Diisocyanate results in increased positive regulation of inflammatory response, in Sputum, Neutrophils, Eosinophils (PMID 31577921)
- pyrazolanthrone inhibits the reaction [Toluene 2,4-Diisocyanate results in increased positive regulation of protein localization to nucleus], in Bronchi, Epithelial Cells, Cell Line, Transformed (PMID 33075463)
- pyrazolanthrone inhibits the reaction [[Toluene 2,4-Diisocyanate results in increased positive regulation of protein localization to nucleus] which affects the localization of CTNNB1 protein], in Bronchi, Epithelial Cells, Cell Line, Transformed (PMID 33075463)
- Toluene 2,4-Diisocyanate results in increased positive regulation of protein localization to nucleus, in Bronchi, Epithelial Cells, Cell Line, Transformed (PMID 33075463)
- [Toluene 2,4-Diisocyanate results in increased positive regulation of protein localization to nucleus] which affects the localization of CTNNB1 protein, in Bronchi, Epithelial Cells, Cell Line, Transformed (PMID 33075463)
- Toluene 2,4-Diisocyanate results in decreased respiratory system process, in Lung (PMID 31577921)
- 2',3'-dialdehyde ATP inhibits the reaction [Toluene 2,4-Diisocyanate results in increased vesicle budding from membrane], in Lung, Epithelial Cells, Cell Line, Tumor (PMID 26072274)
- CCL2 protein promotes the reaction [Toluene 2,4-Diisocyanate results in increased vesicle budding from membrane], in Lung, Epithelial Cells, Cell Line, Tumor (PMID 26072274)
- Toluene 2,4-Diisocyanate results in increased vesicle budding from membrane, in Lung, Epithelial Cells, Cell Line, Tumor (PMID 26072274)
